Curated chemical-gene interactions, Comparative Toxicogenomics Database
Organism: Homo sapiens

Interactions in context:
- the compound inhibits the reaction [Carisoprodol results in increased activity of [GABRA1 protein binds to GABRB2 protein binds to GABRG2 protein]] (PMID 19244096)

Compound: Bemegride (MeSH D001534)
